Automatic matches of the figure's words to Homo sapiens gene names (unchecked): STAT3, JAK2, BAX, CDK6, CDK4
Automatic matches of the figure's words to Mus musculus gene names (unchecked): Stat3, Jak2, Bax, di, Cdk6, Cdk4

Caption: Proposed model for the role of liensinine-induced ROS accumulation in the osteosarcoma treatment. Increased ROS generation can lead to oxidant and antioxidant imbalance and suppress the activation of JAK2/STAT3 pathway, promoting OS cell cycle arrest and apoptosis.
Paper: Liensinine Inhibits Osteosarcoma Growth by ROS-Mediated Suppression of the JAK2/STAT3 Signaling Pathway. Fei Jia, et al. Oxid Med Cell Longev. 2022;2022:8245614. PMC8807040, F8
Pathway figure: Liensinine Inhibits Osteosarcoma Growth by ROS-Mediated Suppression of the JAK2/STAT3 Signaling Pathway
